S100A4: innate immunity interactions
Curated in InnateDB. Organism: Homo sapiens.

- NFAT5 physically associates with S100A4 gene (physical association). chromatin immunoprecipitation assay, epithelial cell, colorectal adenocarcinoma cell line, PMID 21289293
- S100A4 and S100A9 physically associate with TLR4::LY96 heterodimer (physical association). affinity technology, PMID 23667563
- S100A4 physically associates with TLR4::LY96 heterodimer (physical association). affinity technology, PMID 23667563